2-amino-4-carboxypyrimidine (cpd21853) in ModelSEED biochemistry

formula C5H4N3O2, charge -1, mass 139.0; SMILES Nc1nccc(C(=O)[O-])n1; InChIKey GKFPFLBDQJVJIH-UHFFFAOYSA-M

MetaCyc 2-AMINO-4-CARBOXYPYRIMIDINE

Consumed in:
- L-Alanine + 2-amino-4-carboxypyrimidine => H2O + CO2 + Lathyrine (rxn24011)
- 2-amino-4-carboxypyrimidine => 2-hydroxy-4-carboxypyrimidine (rxn24125)
- L-Serine + H+ + 2-amino-4-carboxypyrimidine => H2O + CO2 + Lathyrine (rxn24217)
- L-Alanine + H+ + 2-amino-4-carboxypyrimidine + Acceptor <=> CO2 + Lathyrine + Donor-H2 (rxn59974)